MNXR205250: reaction in the MetaNetX namespace

Reaction: 5-Oxo-6-trans-leukotriene B4 [side 1] = 5-Oxo-6-trans-leukotriene B4 [side 2]
Mass and charge balanced. Transport between compartments.
Compounds:
- 5-Oxo-6-trans-leukotriene B4 (MNXM38280; chebi:192149), C20H30O4, charge 0, SMILES CCCCC/C=C\C[C@@H](O)/C=C/C=C/C=C/C(=O)CCCC(=O)O

The same reaction in each source database:
- VMH HMR_1143: 5-oxo-6-trans-leukotriene B4 [cytosol] => 5-oxo-6-trans-leukotriene B4 [endoplasmic reticulum]
- VMH HMR_1144: 5-oxo-6-trans-leukotriene B4 [cytosol] => 5-oxo-6-trans-leukotriene B4 [peroxisome]
- VMH HMR_1145: 5-oxo-6-trans-leukotriene B4 [cytosol] => 5-oxo-6-trans-leukotriene B4 [mitochondrion]
